MetaCyc pathway class: Sugar Nucleotide Biosynthesis

ModelSEED biochemistry holds 257 reactions in this class.

Broader classes: Sugar Biosynthesis; Carbohydrate Biosynthesis

Narrower classes: ADP-sugar Biosynthesis; CDP-sugar Biosynthesis; CMP-3-deoxy-D-manno-octulosonate Biosynthesis; CMP-legionaminate biosynthesis; CMP-N-acetylneuraminate Biosynthesis; CMP-sugar Biosynthesis; dTDP-sugar Biosynthesis; GDP-sugar Biosynthesis; UDP-N-acetyl-D-galactosamine Biosynthesis; UDP-N-acetyl-D-glucosamine Biosynthesis; UDP-sugar Biosynthesis

Pathways whose reactions all fall in this class (91):
- ADP-L-glycero-β-D-manno-heptose biosynthesis (5 reactions)
- CDP-4-dehydro-3,6-dideoxy-D-glucose biosynthesis (5 reactions)
- CDP-abequose biosynthesis (1 reactions)
- CDP-ascarylose biosynthesis (4 reactions)
- CDP-D-arabitol biosynthesis (4 reactions)
- CDP-D-mannitol biosynthesis (2 reactions)
- CDP-paratose biosynthesis (3 reactions)
- CDP-tyvelose biosynthesis (4 reactions)
- CMP-2-keto-3-deoxy-D-glycero-D-galacto-nononate biosynthesis (6 reactions)
- CMP-3-deoxy-D-manno-octulosonate biosynthesis (7 reactions)
- CMP-8-amino-3,8-dideoxy-D-manno-octulosonate biosynthesis (8 reactions)
- CMP-diacetamido-8-epilegionaminic acid biosynthesis (7 reactions)
- CMP-legionaminate biosynthesis I (11 reactions)
- CMP-legionaminate biosynthesis II (3 reactions)
- CMP-N-acetyl-7-O-acetylneuraminate biosynthesis (4 reactions)
- CMP-N-acetylneuraminate biosynthesis I (eukaryotes) (7 reactions)
- CMP-N-acetylneuraminate biosynthesis II (bacteria) (5 reactions)
- CMP-N-glycoloylneuraminate biosynthesis (1 reactions)
- CMP-pseudaminate biosynthesis (6 reactions)
- colanic acid building blocks biosynthesis (19 reactions)
- D-mannose degradation (1 reactions)
- D-sorbitol biosynthesis I (3 reactions)
- dTDP-α-D-mycaminose biosynthesis (5 reactions)
- dTDP-β-L-4-epi-vancosamine biosynthesis (8 reactions)
- dTDP-β-L-digitoxose biosynthesis (8 reactions)
- dTDP-β-L-evernitrose biosynthesis (4 reactions)
- dTDP-3-acetamido-α-D-fucose biosynthesis (5 reactions)
- dTDP-3-acetamido-3,6-dideoxy-α-D-glucose biosynthesis (5 reactions)
- dTDP-4-O-demethyl-β-L-noviose biosynthesis (3 reactions)
- dTDP-6-deoxy-α-D-allose biosynthesis (4 reactions)
- dTDP-D-β-fucofuranose biosynthesis (4 reactions)
- dTDP-D-desosamine biosynthesis (6 reactions)
- dTDP-D-forosamine biosynthesis (10 reactions)
- dTDP-D-olivose, dTDP-D-oliose and dTDP-D-mycarose biosynthesis (9 reactions)
- dTDP-D-ravidosamine and dTDP-4-acetyl-D-ravidosamine biosynthesis (6 reactions)
- dTDP-L-daunosamine biosynthesis (5 reactions)
- dTDP-L-megosamine biosynthesis (8 reactions)
- dTDP-L-mycarose biosynthesis (9 reactions)
- dTDP-L-olivose biosynthesis (7 reactions)
- dTDP-L-rhamnose biosynthesis (2 reactions)
- dTDP-N-acetylthomosamine biosynthesis (4 reactions)
- dTDP-N-acetylviosamine biosynthesis (4 reactions)
- GDP-6-deoxy-D-altro-heptose biosynthesis (4 reactions)
- GDP-6-deoxy-D-manno-heptose biosynthesis (2 reactions)
- GDP-6-deoxy-D-talose biosynthesis (4 reactions)
- GDP-D-glycero-α-D-manno-heptose biosynthesis (5 reactions)
- GDP-D-perosamine biosynthesis (3 reactions)
- GDP-D-rhamnose biosynthesis (4 reactions)
- GDP-glucose biosynthesis (5 reactions)
- GDP-L-colitose biosynthesis (8 reactions)
- GDP-L-fucose biosynthesis I (from GDP-D-mannose) (4 reactions)
- GDP-L-fucose biosynthesis II (from L-fucose) (3 reactions)
- GDP-L-galactose biosynthesis (2 reactions)
- GDP-mannose biosynthesis (6 reactions)
- GDP-mycosamine biosynthesis (3 reactions)
- mannitol biosynthesis (1 reactions)
- O-antigen building blocks biosynthesis (E. coli) (13 reactions)
- superpathway of CDP-glucose-derived O-antigen building blocks biosynthesis (14 reactions)
- superpathway of CMP-sialic acids biosynthesis (20 reactions)
- superpathway of dTDP-glucose-derived antibiotic building blocks biosynthesis (26 reactions)
- superpathway of dTDP-glucose-derived O-antigen building blocks biosynthesis (15 reactions)
- superpathway of GDP-mannose-derived O-antigen building blocks biosynthesis (25 reactions)
- superpathway of UDP-glucose-derived O-antigen building blocks biosynthesis (12 reactions)
- superpathway of UDP-N-acetylglucosamine-derived O-antigen building blocks biosynthesis (31 reactions)
- UDP-α-D-galactofuranose biosynthesis (5 reactions)
- UDP-α-D-galactose biosynthesis (3 reactions)
- UDP-α-D-galacturonate biosynthesis I (from UDP-D-glucuronate) (1 reactions)
- UDP-α-D-galacturonate biosynthesis II (from D-galacturonate) (2 reactions)
- UDP-α-D-glucose biosynthesis I (4 reactions)
- UDP-α-D-glucuronate biosynthesis (from myo-inositol) (7 reactions)
- UDP-α-D-glucuronate biosynthesis (from UDP-glucose) (2 reactions)
- UDP-α-D-xylose biosynthesis (3 reactions)
- UDP-β-L-arabinose biosynthesis I (from UDP-α-D-xylose) (2 reactions)
- UDP-β-L-arabinose biosynthesis II (from β-L-arabinose) (6 reactions)
- UDP-β-L-rhamnose biosynthesis (4 reactions)
- UDP-2,3-diacetamido-2,3-dideoxy-α-D-mannuronate biosynthesis (5 reactions)
- UDP-D-apiose biosynthesis (from UDP-D-glucuronate) (1 reactions)
- UDP-N,N'-diacetylbacillosamine biosynthesis (4 reactions)
- UDP-N-acetyl-α-D-fucosamine biosynthesis (3 reactions)
- UDP-N-acetyl-α-D-galactosaminuronate biosynthesis (2 reactions)
- UDP-N-acetyl-α-D-mannosaminouronate biosynthesis (2 reactions)
- UDP-N-acetyl-α-D-quinovosamine biosynthesis (3 reactions)
- UDP-N-acetyl-β-L-fucosamine biosynthesis (4 reactions)
- UDP-N-acetyl-β-L-quinovosamine biosynthesis (4 reactions)
- UDP-N-acetyl-D-galactosamine biosynthesis I (2 reactions)
- UDP-N-acetyl-D-galactosamine biosynthesis II (15 reactions)
- UDP-N-acetyl-D-galactosamine biosynthesis III (8 reactions)
- UDP-N-acetyl-D-glucosamine biosynthesis I (9 reactions)
- UDP-N-acetyl-D-glucosamine biosynthesis II (12 reactions)
- UDP-sugars interconversion (14 reactions)
- UDP-yelosamine biosynthesis (4 reactions)